# Btk (Bruton tyrosine kinase)

Organism: Rattus norvegicus
Source: PhosphoSitePlus kinase-substrate dataset
Notation: residue and position, then seven residues on each side, with modifiable residues in lower case

Substrates (2):
- Creb1 (cAMP responsive element binding protein 1): S133 EILsRRPsYRkILND in pKID (in vivo, human kinase)
- Plcg2 (phospholipase C, gamma 2): Y753 ERDINSLyDVSRMyV (in vivo and in vitro, human kinase); Y1197 LESEEELySSCRQLR (in vivo and in vitro, human kinase); Y1217 LNNQLFLyDTHQNLR (in vivo and in vitro, human kinase); Y759 LyDVSRMyVDPSEIN (in vivo and in vitro, human kinase)
